ic_1306: Transport
Organism: Escherichia coli CFT073
15 reactions and 14 genes.

1. Glycine betaine transport via proton symport (periplasm) (GLYBt2pp_copy2)
   Glycine betaine [periplasm] + H+ [periplasm] ⇌ Glycine betaine [cytosol] + H+ [cytosol]
   Genes: C_RS24200

2. Myo-inositol transport (INOSTtpp)
   H+ [periplasm] + Myo-Inositol [periplasm] → H+ [cytosol] + Myo-Inositol [cytosol]

3. Inositol transport in via proton symport (INSTt2)
   H+ [extracellular space] + Myo-Inositol [extracellular space] ⇌ H+ [cytosol] + Myo-Inositol [cytosol]

4. Octadecenoate transport via proton symport (OCDCEAt2pp)
   H+ [periplasm] + Octadecenoate (n-C18:1) [periplasm] → H+ [cytosol] + Octadecenoate (n-C18:1) [cytosol]
   Genes: C_RS13710

5. Tricarballylate transport into periplasm (TCBt2ex)
   Tricarballylate [extracellular space] → Tricarballylate [periplasm]

6. Hexadecanoate transport via proton symport (HDCAt2pp)
   H+ [periplasm] + Hexadecanoate (n-C16:0) [periplasm] → H+ [cytosol] + Hexadecanoate (n-C16:0) [cytosol]
   Genes: C_RS13705

7. L-leucine transport in via sodium symport (LEUt4rpp)
   L-Leucine [periplasm] + Sodium [periplasm] ⇌ L-Leucine [cytosol] + Sodium [cytosol]
   Genes: C_RS02355

8. Nicotinamide riboside transport (RNAMtpp)
   N Ribosylnicotinamide [periplasm] → N Ribosylnicotinamide [cytosol]
   Genes: C_RS03910

9. Octadecanoate transport via proton symport (OCDCAt2pp)
   H+ [periplasm] + Octadecanoate (n-C18:0) [periplasm] → H+ [cytosol] + Octadecanoate (n-C18:0) [cytosol]
   Genes: C_RS13710

10. 1-deoxy-d-xyluose transport (DXYLUDtex)
   1-deoxy-D-xylulose [extracellular space] ⇌ 1-deoxy-D-xylulose [periplasm]
   Genes: C_RS01780 or C_RS08560 or C_RS13075

11. L-gulonate transport (GULNLtex)
   L-gulonate [extracellular space] ⇌ L-gulonate [periplasm]
   Genes: C_RS01780 or C_RS08560 or C_RS13075

12. 4-hydroxy-L-threonine transport (4HTHRtex)
   4-Hydroxy-L-threonine [extracellular space] ⇌ 4-Hydroxy-L-threonine [periplasm]
   Genes: C_RS01780 or C_RS08560 or C_RS13075

13. Chitobiose transport via PTS (CHITOBpts)
   Chitobiose [periplasm] + Phosphoenolpyruvate [cytosol] → Chitobiose-6-phosphate [cytosol] + Pyruvate [cytosol]
   Genes: C_RS10090 and C_RS10100 and C_RS10095 and C_RS14015 and C_RS14020 Closed in the default model.

14. Dodecanoate transport via proton symport (DDCAt2pp)
   Dodecanoate (n-C12:0) [periplasm] + H+ [periplasm] → Dodecanoate (n-C12:0) [cytosol] + H+ [cytosol]
   Genes: C_RS13715

15. Tetradecanoate transport via proton symport (TTDCAt2pp)
   H+ [periplasm] + Tetradecanoate (n-C14:0) [periplasm] → H+ [cytosol] + Tetradecanoate (n-C14:0) [cytosol]
   Genes: C_RS13715